Regulation by IL17 and Reg3g of keratinocyte proliferation after skin injury (Mouse)
Organism: Mus musculus
Type: Gene Ontology causal activity model

Steps, upstream to downstream:
1. cytokine activity, enabled by Il17a [PMID 22727489]
   occurs in: extracellular region [PMID 22727489]
   part of: response to wounding [PMID 22727489]
   is causally upstream of, positive effect (+) step 2 (Reg3g hormone activity)

2. hormone activity, enabled by Reg3g [PMID 22727489]
   input: Extl3 [PMID 22727489]
   occurs in: extracellular region (part of keratinocyte) [PMID 22727489]
   part of: positive regulation of keratinocyte proliferation (part of response to wounding) [PMID 22727489]
   directly positively regulates (+) step 3 (Extl3 protein-hormone receptor activity)

3. protein-hormone receptor activity, enabled by Extl3 [PMID 22727489]
   occurs in: plasma membrane (part of keratinocyte) [PMID 19158046]
   part of: positive regulation of phosphatidylinositol 3-kinase/protein kinase B signal transduction (part of positive regulation of keratinocyte proliferation) [PMID 22727489]

Gene products: Extl3, Il17a, Reg3g